Candidate Homo sapiens genes, from OCR of the figure and alias matching: TFAP2A, NLRP1, HBS1L

Caption: The figure outlines a putative molecular signaling pathway in rice roots during interactions with A. brasilense. LYKs = LysM-RLK proteins with an active kinase domain, AP2/ERFs = APETALA 2/Ethylene response factors, NAC = NAM, ATAF1/2, and CUC, GRAS = GAI, RGA, and SCR, PR = pathogenesis-related.
Paper: RNA-seq reveals differentially expressed genes in rice (Oryza sativa) roots during interactions with plant-growth promoting bacteria, Azospirillum brasilense. Jacklyn Thomas, et al. PLoS One. 2019;14(5):e0217309. PMC6532919, Fig 5
Pathway figure: RNA-seq reveals differentially expressed genes in rice (Oryza sativa) roots during interactions with plant-growth promoting bacteria, Azospirillum brasilense
